MNXR183829: reaction in the MetaNetX namespace

Reaction: a reduced two electron carrier (MNXM36) + (2E6E,10E,14E,18E,22E)-lycopahexaene (MNXM818729) = (2E,6E,10E,14E,18E)-lycopapentaene (MNXM818728) + Acceptor (MNXM8975)
Not balanced or not checked.

The same reaction in each source database:
- MetaCyc RXN-19161: (2E6E,10E,14E,18E,22E)-lycopahexaene + a reduced two electron carrier => (2E,6E,10E,14E,18E)-lycopapentaene + an oxidized electron carrier
- ModelSEED rxn41054: Donor-H2 + (2E6E,10E,14E,18E,22E)-lycopahexaene = Acceptor + (2E,6E,10E,14E,18E)-lycopapentaene
